Organism: Homo sapiens
Source: TCDB, family

Members (18):
- AMIGO1, CD14, FLRT3, LINGO1, LRIG1, LRRC15, LRRC26, LRRC37B, LRRC4B, LRRC55, LRRTM1, LRRTM4, TICAM2, TIRAP, TLR1, TLR2, TLR3, TLR4

Category: NEAT-domain containing methaemoglobin heme sequestration (N-MHS)